# SLC9A3
Type: protein
Organism: Homo sapiens
Identifier: P48764
Protein name: Sodium/hydrogen exchanger 3

Targets:
- SLC9A3 up-regulates the quantity of sodium(1+) (chemical) by relocalization. PMID 31507243
- SLC9A3 down-regulates the quantity of hydron (chemical) by relocalization. PMID 31507243